Increased, Clearance of thyroxine from serum leads to Thyroxine (T4) in serum, Decreased
Key event relationship 2270, AOP-Wiki
Upstream event: Increased, Clearance of thyroxine from serum
Downstream event: Thyroxine (T4) in serum, Decreased

Taxa (evidence): African clawed frog, Rattus sp., mouse

Part of:
- Upregulation of Thyroid Hormone Catabolism via Activation of Hepatic Nuclear Receptors, and Subsequent Adverse Neurodevelopmental Outcomes in Mammals (AOP 8)
- Interference with thyroid serum binding protein transthyretin and subsequent adverse human neurodevelopmental toxicity (AOP 152)
- Enhanced hepatic clearance of thyroid hormones leading to thyroid follicular cell adenomas and carcinomas in the rat and mouse (AOP 162)
- Hepatic nuclear receptor activation leading to altered amphibian metamorphosis (AOP 194)
- Competitive binding to thyroid hormone carrier protein transthyretin (TTR) leading to altered amphibian metamorphosis (AOP 366)
- Competitive binding to thyroid hormone carrier protein thyroid binding globulin (TBG) leading to altered amphibian metamorphosis (AOP 367)
- AhR activation in the liver leading to Subsequent Adverse Neurodevelopmental Outcomes in Mammals (AOP 458)